YLR269C (SGD:S000004259)
Organism: Saccharomyces cerevisiae S288C
Type: Gene Ontology causal activity model

Annotated activities:
- YLR269C acts in ascospore formation [high throughput mutant phenotypic: PMID 12586695]
- YLR269C has no recorded molecular function [no data found: GO_REF:0000015]
Other statements:
- YLR269C has no recorded location [no data found: GO_REF:0000015]